polyisoprenoid biosynthesis

Organism: Arabidopsis thaliana
Source: AraCyc PMN 17

Reaction steps:
1. geranyl pyrophosphate + isopentenyl pyrophosphate => (2E,6E)-farnesyl pyrophosphate + pyrophosphate (EC 2.5.1.10; FPPSYN-RXN)
   enzyme: geranyltranstransferase, encoded by FPS1 (AT5G47770); evidence: PMID 8631820, 7858223. Note: The Arabidopsis thaliana gene FPS1 was shown to complement the mutant phenotype of the Saccharomyces cerevisiae mutant strain CC25 which bears a leaky mutation (erg20) preventing the condensation of GPP with IPP to form FPP, resulting in a lethal phenotype [PMID 7858223]. The complementation experiment therefore demonstrates the ability of FPS to catalyze the conversion of GPP into FPP. Moreover, the Arabidopsis gene was also able to complement another S. cerevisiae mutant strain (DD163) where the FPP synthase gene was fully disrupted, showing that the FPS1 catalyzes both IPP condensation steps [PMID 7858223].
   enzyme: Solanesyl pyrophosphate synthase 1, encoded by SPS1 (AT1G78510); located in endoplasmic reticulum; evidence: PMID 12437513, 15653808, 15784989. Note: The Arabidopsis thaliana SPS1 gene was shown to encode a protein with polyprenyl diphosphate synthase activity [PMID 12437513, 15653808]. This was assessed both by phenotypical complementation of the Schizosaccharomyces pombe mutant strain Δdps1 and Δdls1 [PMID 15653808] (note that the recombinant protein was a 45-aminoacid mitochondrial targeting signal from Ppt1, which is known to be located in the mitochondria) and the purification and assay of a recombinant form of the protein [PMID 12437513]. In the latter experiment, it was shown that the enzyme can use FPP or GGPP as substrate and catalyzes the formation of a variety of polyprenyl diphosphate products ranging from C25 (geranylgeranyl pyrophosphate) to C45 (all-trans-nonaprenyl diphosphate) (SPP) but the majority is released as SPP especially when GGPP is used as the substrate [PMID 12437513]. Further enzyme characterization demonstrated that GGPP is preferred as a substrate over FPP [PMID 12437513]. Arabidopsis thaliana possesses two isozymes that catalyze the same reaction. SPS2 supplies the precursor of the plastoquinone side-chain, while SPS1 contributes to the biosynthesis of the ubiquinone side-chain [PMID 15784989].
   enzyme: Heterodimeric geranylgeranyl pyrophosphate synthase large subunit 2, encoded by GGPS2 (AT2G23800); evidence: PMID 10759500, 9150607. Note: The Arabidopsis thaliana gene GGPS2 when expressed in recombinant E.coli was shown to encode for a protein catalyzing the condensation of farnesyl pyrophosphate (FPP) and isopentenyl pyrophosphate (IPP) to produce geranylgeranyl diphosphate (GGPP) [PMID 9150607]. In the same study, Arabidopsis GGPS2 was expressed in a strain of E.coli containing all the metabolic E. uredovora genes required for the biosynthesis of carotenoids from GGPP. This systems uses a visible screen (yellow color) to determine the expression of a protein with geranylgeranyl pyrophosphate synthase activity such as AtGGPS2 [PMID 9150607]. In planta, the protein was shown to be localized in the endoplasmic reticulum of epidermal cells and leaf guard cells, most likely in its membrane [PMID 10759500].
   enzyme: (2E,6E)-farnesyl diphosphate synthase, encoded by AT4G38460, AT3G14510, AT3G14530
   enzyme: Geranylgeranyl pyrophosphate synthase 6, mitochondrial, encoded by GGPS6 (AT1G49530); evidence: PMID 9349257, 10759500. Note: The Arabidopsis thaliana gene GGPS6 when expressed in recombinant E.coli was shown to encode for a protein catalyzing the condensation of farnesyl pyrophosphate (FPP) and isopentenyl pyrophosphate (IPP) to produce geranylgeranyl diphosphate (GGPP) [PMID 9349257]. In the same study, Arabidopsis GGPS6 was expressed in a strain of E.coli containing all the metabolic E. uredovora genes required for the biosynthesis of carotenoids from GGPP. This systems uses a visible screen (yellow color) to determine the expression of a protein with geranylgeranyl pyrophosphate synthase activity such as AtGGPS6 [PMID 9349257]. In planta, the protein was shown to be localized in the mitochondria of hypocotyl epidermal cells [PMID 10759500].
   enzyme: geranyltranstransferase, encoded by FPS2 (AT4G17190); evidence: PMID 8631820
   enzyme: Geranylgeranyl pyrophosphate synthase 3, chloroplastic, encoded by GGPS3 (AT3G14550); evidence: PMID 10759500. Note: The Arabidopsis thaliana gene GGPS3 when expressed in recombinant E.coli was shown to encode for a protein catalyzing the condensation of farnesyl pyrophosphate (FPP) and isopentenyl pyrophosphate (IPP) to produce geranylgeranyl diphosphate (GGPP) [PMID 10759500]. In planta, this geranylgeranyl pyrophosphate synthase was shown to be translocated into pea chloroplasts; a result that was confirmed by the detection of the GFP-fused protein in the chloroplasts of epidermal cells and leaf guard cells, and in the etioplasts of roots [PMID 10759500].
   enzyme: Geranylgeranyl pyrophosphate synthase 10, mitochondrial, encoded by AT3G20160
   enzyme: Geranylgeranyl pyrophosphate synthase 12, chloroplastic, encoded by AT3G32040
   enzyme: Geranylgeranyl pyrophosphate synthase 7, chloroplastic, encoded by AT2G18620
   enzyme: Heterodimeric geranylgeranyl pyrophosphate synthase large subunit 1, chloroplastic, encoded by GGPS1 (AT4G36810); evidence: PMID 10759500, 8016276. Note: The Arabidopsis thaliana gene GGPS1 when expressed in recombinant E.coli was shown to encode for a protein catalyzing the condensation of farnesyl pyrophosphate (FPP) and isopentenyl pyrophosphate (IPP) to produce geranylgeranyl diphosphate (GGPP) [PMID 10759500]. In planta, the protein was shown to be localized in the chloroplasts of epidermal cells and leaf guard cells, and in the etioplasts of roots [PMID 10759500].
   enzyme: Geranylgeranyl pyrophosphate synthase 11, chloroplastic, encoded by AT3G29430
   enzyme: Geranylgeranyl pyrophosphate synthase 4, encoded by GGPS4 (AT2G18640); evidence: PMID 10759500. Note: The Arabidopsis thaliana gene GGPS4 when expressed in recombinant E.coli was shown to encode for a protein catalyzing the condensation of farnesyl pyrophosphate (FPP) and isopentenyl pyrophosphate (IPP) to produce geranylgeranyl diphosphate (GGPP) [PMID 10759500]. In planta, this geranylgeranyl pyrophosphate synthase was shown to be localized in the endoplasmic reticulum of epidermal cells and leaf guard cells, most likely in its membrane [PMID 10759500].
2. (2E,6E)-farnesyl pyrophosphate + isopentenyl pyrophosphate => 2-cis,6-trans,10-trans-geranylgeranyl pyrophosphate + pyrophosphate (EC 2.5.1; RXN0-5180)
   enzyme: enzyme, encoded by AT1G11755
3. a di-trans, poly-cis-polyisoprenyl diphosphate + isopentenyl pyrophosphate => pyrophosphate + a di-trans, poly-cis-polyisoprenyl diphosphate (EC 2.5.1; UPPSYN-RXN)
   no enzyme is linked to this step in the database
   follows step 1
4. an all-trans-polyisoprenyl diphosphate + isopentenyl pyrophosphate => an all-trans-polyisoprenyl diphosphate + pyrophosphate (EC 2.5.1; OPPSYN-RXN)
   enzyme: solanesyl pyrophosphate synthase, encoded by SPS1 (AT1G78510); located in endoplasmic reticulum; evidence: PMID 12437513, 15653808, 15784989. Note: The Arabidopsis thaliana SPS1 gene was shown to encode a protein with polyprenyl diphosphate synthase activity [PMID 12437513, 15653808]. This was assessed both by phenotypical complementation of the Schizosaccharomyces pombe mutant strain Δdps1 and Δdls1 [PMID 15653808] (note that the recombinant protein was a 45-aminoacid mitochondrial targeting signal from Ppt1, which is known to be located in the mitochondria) and the purification and assay of a recombinant form of the protein [PMID 12437513]. In the latter experiment, it was shown that the enzyme can use FPP or GGPP as substrate and catalyzes the formation of a variety of polyprenyl diphosphate products ranging from C25 (geranylgeranyl pyrophosphate) to C45 (all-trans-nonaprenyl diphosphate) (SPP) but the majority is released as SPP especially when GGPP is used as the substrate [PMID 12437513]. Further enzyme characterization demonstrated that GGPP is preferred as a substrate over FPP [PMID 12437513]. Arabidopsis thaliana possesses two isozymes that catalyze the same reaction. SPS2 supplies the precursor of the plastoquinone side-chain, while SPS1 contributes to the biosynthesis of the ubiquinone side-chain [PMID 15784989].
   enzyme: enzyme, encoded by AT1G36623
   enzyme: solanesyl diphosphate synthase, encoded by SPS2 (AT1G17050); located in chloroplast; evidence: PMID 15653808, 12437513, 15784989. Note: The Arabidopsis thaliana SPS2 gene was shown to encode a protein with polyprenyl diphosphate synthase activity [PMID 15653808]. This was assessed by phenotypical complementation of the Schizosaccharomyces pombe mutant strains Δdps1 and Δdls1 [PMID 15653808] (note that the recombinant protein was a 45-aminoacid mitochondrial targeting signal from Ppt1, which is known to be located in the mitochondria) and the purification and assay of a recombinant form of the protein [PMID 12437513]. Arabidopsis thaliana possesses two isozymes that catalyze the same reaction. SPS2 supplies the precursor of the plastoquinone side-chain, while SPS1 contributes to the biosynthesis of the ubiquinone side-chain [PMID 15784989]. Characterization of the enzyme in vitro shows that SPS2 can use FPP or GGPP as substrates and catalyzes the formation of a variety of polyprenyl diphosphate products ranging from C25 (geranylgeranyl pyrophosphate) to C45 (all-trans-nonaprenyl diphosphate) (SPP) but the majority is released as SPP [PMID 15784989], especially when GGPP is used as the substrate. GGPP is the preferred substrate over FPP for SPS2 [PMID 15784989] and SPS1[PMID 12437513]
   follows step 1

Genes (18): FPS1, SPS1, GGPS2, GGR, AT3G14510, GGPS6, FPS2, GGPS3, AT3G20160, AT3G32040, AT2G18620, GGPS1, AT3G29430, AT3G14530, GGPS4, LEW1, AT1G36623, SPS2

Identifier: PWYQT-4449
Pathway class: Cofactor, Prosthetic Group, Electron Carrier, and Vitamin Biosynthesis
Linked pathways: geranyl pyrophosphate -> geranyl pyrophosphate biosynthesis; all-trans-nonaprenyl diphosphate -> plastoquinol-9 biosynthesis I
References: PMID 10764783, 15653808, 12437513, 10803889

Summary:
General Information: Polyisoprenoid alcohols, such as polyisoprenols, are ubiquitous (even though they can be minor components) in membranes of most living organisms from bacteria, plants and mammals. They are hydrophobic linear polymers, consisting of up to twenty isoprene residues or a hundred carbon atoms (or many more in plants especially), linked head-to-tail, with a hydroxy group at one end (α-residue) and a hydrogen atom at the other (ω-end). In, polyprenols the α-residue has a double bond, which distinguishes them from the a dolichols (or dihydropolyprenols) where the double bond in the α-residue is hydroxylated. Polyisoprenoid alcohols are further differentiated by the geometrical configuration of the double bonds into three subgroups: (i) ω-di-trans-poly-cis-α, ω-tri-trans-poly-cis-α (rubber) (both subgroups are represented by the a cis,trans-polyisoprenyl diphosphate branch of this pathway), and ω-all-trans-α (an all-trans-polyisoprenyl diphosphate branch). For many years, it was assumed that polyprenols were only present in bacteria and plants, especially photosynthetic tissues, whereas dolichols were found in mammals or yeasts, but it is now known that dolichols can also occur at low levels in bacteria and plants and polyprenols in animal cells. Within a given species, components of one chain-length may predominate, but other homologues are usually present. The chain length of the main polyisoprenoid alcohols varies from 11 isoprene units in eubacteria, to 16 or 17 in Drosophila, 15 and 16 in yeasts, 19 in hamsters and 20 in pigs and humans. In plants, the range is from 8 to 22 units, but some species of plant have an additional class of polyprenols with up to 5000 units (rubbers [PMID 10803889]). In tissues, polyisoprenoid alcohols can be present in the free form, esterified with acetate or fatty acids, phosphorylated or monoglycosylated phosphorylated (various forms), depending on species and tissue. In Arabidopsis and many other higher plants, one of the most common trans-polyisoprenol is all-trans-nonaprenyl diphosphate, which contains nine isoprene units and is essential in the biosynthesis of plant quinones, such as ubiquinone-9 (UQ-9) and plastoquinone-9 (PQ-9) [PMID 12437513]. Plastoquinone and ubiquinone are known to be major prenylquinones in plants. Plastoquinone is essential for photosynthetic electron transfer in the chloroplast and ubiquinone is essential for respiratory electron transfer in the mitochondrion. Both quinones have the isoprenylated tail in the quinone structure moiety and the length of the prenyl side chain differs between species. Most plants possess nine or 10 units of the isoprenoid side chain of plastoquinone and ubiquinone: Arabidopsis contains PQ-9 and UQ-9. Two polyprenyl diphosphate synthases catalyzing this reaction have been identified in Arabidopsis (SPS1 and SPS2). SPS1 was shown to catalyze the formation of a range of polyprenyl diphosphate products when incubated in the presence of isopentenyl pyrophosphate and (2E,6E)-farnesyl pyrophosphate or geranylgeranyl pyrophosphate [PMID 15653808].
